Ortholog: calcium-activated chloride channel regulator 2
KEGG ortholog K05028
Symbol: CLCA2

[Pathways]
  Renin secretion (map04924)
  Pancreatic secretion (map04972)

[Functional classification]
  KEGG Orthology (KO) > Brite Hierarchies > Protein families: signaling and cellular processes > Ion channels
  Ion channels > Chloride channels > Chloride channel, calcium-activated (CaCC)

[Genes in model organisms]
  Homo sapiens (human): CLCA2
  Mus musculus (house mouse): Clca2
  Rattus norvegicus (rat): Clca2

[Cross-references]
  GO: 0005229
  TC: 1.A.13.1

[References]
  Gruber AD et al. Molecular cloning and transmembrane structure of hCLCA2 from human lung, trachea, and mammary gland. Am J Physiol 276:C1261-70 (1999) doi:10.1152/ajpcell.1999.276.6.C1261
